Curated chemical-gene interactions, Comparative Toxicogenomics Database
Organism: Homo sapiens

Interactions in context:
- the compound binds to and results in decreased activity of OPRK1 protein (PMID 21958337)

Compound: 3-fluoro-4-(4-((2-(3-fluorophenyl)pyrrolidin-1-yl)methyl)phenoxy)benzamide (MeSH C570403)
